Pathway: Neuroactive ligand-receptor interaction - Homo sapiens (human) (links and references)
KEGG pathway hsa04080

## Drugs
- Adenosine (JAN/USP); gamma-Aminobutyric acid (JAN); Levodopa (JP18/USP/INN); Noradrenaline (JP18); Dinoprostone (JAN/USP/INN); Dinoprost (JP18/USAN/INN); Hydrocortisone (JP18/USP/INN); Oxytocin (JP18/USP/INN); Epinephrine (USP/INN); Vasopressin (JP18/USP); Epoprostenol (USAN/INN); Atropine (USP); Glucagon (USP/INN); Ephedrine (USP); Haloperidol (JP18/USP/INN); Scopolamine (INN); Corticotropin (USP/INN); Hyoscyamine (USP); Angiotensin II (INN); Hydrocortisone acetate (JP18/USP); Protirelin (JP18/USAN/INN); Alprostadil (JP18/USP/INN); Dexpanthenol (USP/INN); Codeine (USP); Alprazolam (JP18/USP/INN); Aminophylline (USP/INN); Anisotropine methylbromide (USAN); Astemizole (JAN/USP/INN); Atenolol (JP18/USP/INN); Baclofen (JP18/USP/INN); Betamethasone (JP18/USP/INN); Budesonide (JP18/USP/INN); Calcitonin salmon (JP18/USP/INN); Capsaicin (JAN/USP); Carvedilol (JP18/USP/INN); Chlordiazepoxide (JP18/USP/INN); Chlorpromazine (USP/INN); Cisapride (USP/INN); Clonazepam (JP18/USP/INN); Clonidine (JAN/USP/INN); Clozapine (JAN/USP/INN); Cosyntropin (USP); Desmopressin (INN); Dexamethasone (JP18/USP/INN); Diazepam (JP18/USP/INN); Cimetidine (JP18/USP/INN); Diphenhydramine (JP18/INN); Dronabinol (USP/INN); Droperidol (JP18/USP/INN); Estazolam (JP18/USP/INN); Famotidine (JP18/USP/INN); Fentanyl (JAN/USP/INN); Flunisolide (JAN/USP); Fluocinonide (JP18/USP/INN); Flurandrenolide (USP); Flurazepam (JAN/INN); Halazepam (USAN/INN); Latanoprost (JAN/USP/INN); Losartan potassium (JP18/USP); Loratadine (JAN/USP/INN); Lorazepam (JP18/USP/INN); Lypressin (USAN/INN); Temazepam (USP/INN); Theophylline (JP18); Thioridazine (USP/INN); Thiothixene (USP); Meprobamate (JAN/USP/INN); Timolol (USAN); Triamcinolone (JP18/USP/INN); Triazolam (JP18/USP/INN); Triflupromazine (USP/INN); Tropicamide (JP18/USP/INN); Valsartan (JP18/USP/INN); Methotrimeprazine (USP); Methyldopa (USP); Methylprednisolone (JP18/USP/INN); Zafirlukast (JAN/USAN/INN); Zolmitriptan (JAN/USP/INN); Misoprostol (JAN/USP/INN); Ranitidine (USAN/INN); Risperidone (JP18/USP/INN); Secobarbital (USP/INN); Nadolol (JP18/USP/INN); Nizatidine (JP18/USP/INN); Octreotide (USAN/INN); Sumatriptan (JAN/USP/INN); Olanzapine (JAN/USP/INN); Quazepam (JAN/USP/INN); Quetiapine fumarate (JP18/USP); Oxazepam (JAN/USP/INN); Oxybutynin (USAN/INN); Prazepam (JP18/USAN/INN); Prednisolone (JP18/USP/INN); Prednisone (USP); Prochlorperazine maleate (JP18/USP); Promethazine hydrochloride (JP18/USP); Propantheline bromide (JP18/USP/INN); Propoxyphene hydrochloride (USAN); Propranolol hydrochloride (JP18/USP); Pseudoephedrine hydrochloride (USP); Pancuronium bromide (JP18/USP/INN); Prochlorperazine (JAN/USP/INN); Promethazine (JAN/INN); Pentazocine (JP18/USP/INN); Pentobarbital (USP/INN); Pentobarbital sodium (JAN/USP); Pergolide mesylate (USP); Perphenazine (JP18/USP/INN); Phenobarbital (JP18/USP/INN); Phenoxybenzamine hydrochloride (USP); Phentolamine mesylate (USP); Phenylephrine hydrochloride (JP18/USP); Pindolol (JP18/USP/INN); Dexmedetomidine (USAN/INN); Dimenhydrinate (JP18/USP/INN); Terfenadine (JAN/USAN/INN); Candesartan (USAN/INN); Irbesartan (JP18/USP/INN); Carbachol (JAN/USP/INN); Pilocarpine (JAN/USP); Caffeine (USP); Montelukast sodium (JP18/USP); Zaleplon (JAN/USP/INN); Nitrazepam (JP18/USAN/INN); Glutethimide (JAN/INN); Felbamate (USPINN); Topiramate (JAN/USP/INN); Glycopyrrolate (USP); Etomidate (USP/INN); Propofol (JAN/USP/INN); Midazolam (JAN/USP/INN); Amobarbital (JP18/INN); Pramipexole dihydrochloride (USP); Pimozide (JP18/USP/INN); Sertindole (USAN/INN); Mirtazapine (JAN/USP/INN); Goserelin acetate (JP18/USP); Mifepristone (JAN/USAN/INN); Acebutolol hydrochloride (JP18/USP); Betaxolol hydrochloride (JP18/USP); Carteolol hydrochloride (JP18/USP); Labetalol hydrochloride (JP18/USP); Metoprolol tartrate (JP18/USP); Penbutolol sulfate (JP18/USP); Timolol maleate (JP18/USP); Clonidine hydrochloride (JP18/USP); Guanabenz acetate (JP18/USP); Guanfacine hydrochloride (JAN/USP); Guanadrel sulfate (USAN); Doxazosin mesylate (USP); Prazosin hydrochloride (JP18/USP); Terazosin hydrochloride (USP); Mecamylamine hydrochloride (USP); Trimetaphan camsilate (JAN/INN); Fenoldopam mesylate (USP); Candesartan cilexetil (JP18/USP); Telmisartan (JP18/USP/INN); Dobutamine hydrochloride (JP18/USP); Dopamine hydrochloride (JP18/USP); Bisoprolol fumarate (JP18/USP); Metoprolol succinate (USP); Amiodarone hydrochloride (JP18/USP); Esmolol hydrochloride (JAN/USP); Tolterodine (USAN/INN); Azelastine hydrochloride (JP18/USP); Cevimeline hydrochloride (USAN); Azatadine maleate (USP); Brompheniramine maleate (USP); Cetirizine hydrochloride (JP18/USP); Chlorpheniramine maleate (JP18/USP); Clemastine fumarate (JP18/USP); Dexchlorpheniramine maleate (USP); Diphenhydramine hydrochloride (JP18/USP); Fexofenadine hydrochloride (JP18/USP); Hydroxyzine hydrochloride (JP18/USP); Ranitidine hydrochloride (JP18/USP); Naratriptan hydrochloride (JAN/USP); Rizatriptan benzoate (JAN/USP); Sumatriptan succinate (JAN/USP); Ergotamine tartrate (JP18/USP); Methylergonovine maleate (USP); Methysergide maleate (USP); Carboprost tromethamine (USP); Albuterol sulfate (USP); Bitolterol mesylate (USAN); Metaproterenol sulfate (USP); Pirbuterol acetate (USAN); Salmeterol xinafoate (JAN/USP); Terbutaline sulfate (JP18/USP); Beclomethasone dipropionate (USP); Mometasone furoate (JAN/USP); Dyphylline (USP); Chlordiazepoxide hydrochloride (JAN/USP); Clorazepate dipotassium (JP18/USP); Flurazepam hydrochloride (USP); Midazolam hydrochloride (USAN); Flumazenil (JAN/USP/INN); Aprobarbital (INN); Butabarbital sodium (USP); Mephobarbital (JAN/USP); Phenobarbital sodium (JAN/USP/INN); Buspirone hydrochloride (USP); Zolpidem tartrate (JP18/USP); Ketamine hydrochloride (JP18/USP); Methohexital sodium (USP); Thiamylal sodium (JP18); Thiopental sodium (JP18/USP/INN); Methscopolamine bromide (USP); Clidinium bromide (USP/INN); Dicyclomine hydrochloride (JAN/USP); Hyoscyamine sulfate (USP); Mepenzolate bromide (JP18/INN); Methanthelinium bromide (INN); Oxybutynin chloride (USP); Tridihexethyl chloride (BAN); Metoclopramide (JP18/INN); Loperamide hydrochloride (JAN/USP); Naphazoline hydrochloride (JP18/USP); Methylprednisolone sodium succinate (JAN/USP); Tetrahydrozoline nitrate (JAN); Xylometazoline hydrochloride (USP); Atracurium besylate (USP); Cisatracurium besylate (USP); Doxacurium chloride (USAN/INN); Metocurine iodide (USAN); Mivacurium chloride (USAN/INN); Pipecuronium bromide (JAN/USAN/INN); Rocuronium bromide (JAN/USP/INN); Succinylcholine chloride (USP); Vecuronium bromide (JAN/USP/INN); Orphenadrine citrate (USP); Riluzole (JAN/USP/INN); Tizanidine hydrochloride (JP18/USP); Amantadine hydrochloride (JP18/USP); Benztropine mesylate (USP); Biperiden (JAN/USP/INN); Bromocriptine mesylate (USP); Procyclidine hydrochloride (USP); Ropinirole hydrochloride (JAN/USP); Trihexyphenidyl hydrochloride (JP18/USP); Acetophenazine maleate (USAN); Chlorpromazine hydrochloride (JP18/USP); Chlorprothixene (JAN/USAN/INN); Fluphenazine hydrochloride (JAN/USP); Fluphenazine enanthate (JP18/USP); Fluphenazine decanoate (JAN/USP); Loxapine succinate (USP); Mesoridazine besylate (USP); Molindone hydrochloride (USP); Promazine hydrochloride (USP); Thioridazine hydrochloride (JP18/USP); Trifluoperazine hydrochloride (JAN/USP); Triflupromazine hydrochloride (JAN/USP); Doxepin hydrochloride (USP); Nefazodone hydrochloride (USP); Trazodone hydrochloride (JAN/USP); Alfentanil hydrochloride (USP); Buprenorphine hydrochloride (JP18/USP); Butorphanol tartrate (JAN/USP); Dezocine (USAN); Hydromorphone hydrochloride (JAN/USP); Levomethadyl acetate hydrochloride (USAN); Levorphanol tartrate (USP); Morphine sulfate (USP); Nalbuphine hydrochloride (USAN); Oxymorphone hydrochloride (USP); Sufentanil citrate (USP); Oxycodone hydrochloride (USP); Dextromethorphan hydrobromide (USP); Betamethasone sodium phosphate (JP18/USP); Cortisone acetate (JP18/USP); Dexamethasone sodium phosphate (JAN/USP); Hydrocortisone cypionate; Hydrocortisone sodium phosphate (JP18/USP); Hydrocortisone sodium succinate (JP18/USP); Methylprednisolone acetate (JAN/USP); Prednisolone acetate (JP18/USP/INN); Prednisolone sodium phosphate (JP18/USP); Prednisolone tebutate (JAN/USP); Triamcinolone acetonide (JP18/USP); Triamcinolone diacetate (JAN/USP); Triamcinolone hexacetonide (USP/INN); Cabergoline (JP18/USP/INN); Gonadorelin hydrochloride (USP); Leuprolide acetate (USP); Nafarelin acetate (USAN); Epinephrine hydrochloride (JAN); Tolazoline hydrochloride (JAN/USP); Acetylcholine chloride (JP18/USP/INN); Bethanechol chloride (JP18/USP); Cyclopentolate hydrochloride (JP18/USP); Hexocyclium metilsulfate (INN); Homatropine hydrobromide (JP18/USP); Isopropamide iodide (JAN/USP/INN); Oxyphencyclimine hydrochloride (JAN); Propiverine hydrochloride (JP18); Apraclonidine hydrochloride (JAN/USP); Levothyroxine sodium (USP); Liothyronine sodium (JP18/USP); Dried thyroid (JP18); Dipivefrin hydrochloride (USP); Metaraminol bitartrate (JAN/USP); Methoxamine hydrochloride (JAN); Naphazoline nitrate (JP18); Oxymetazoline hydrochloride (JAN/USP); Tetrahydrozoline hydrochloride (JAN/USP); Tamsulosin hydrochloride (JP18/USP); Levobunolol hydrochloride (JAN/USP); Sotalol hydrochloride (JAN/USP); Flupentixol (INN); Spiperone (JAN/USAN); Hexobarbital (JAN/INN); Methylatropine nitrate (USAN); Hydroxyzine pamoate (JP18/USP); Bromperidol (JAN/USAN/INN); Trospium chloride (JAN/USP/INN); Moperone hydrochloride (JAN); Loxiglumide (JAN/INN); Mizolastine (JAN/INN); Profenamine hydrochloride (JAN); Seratrodast (JAN/USAN/INN); Ramatroban (JAN/INN); Thiethylperazine maleate (JAN/USP); Lafutidine (JP18/INN); Isothipendyl hydrochloride (JAN); Tolterodine tartrate (JAN/USP); Methyprylon (JAN/INN); Ergonovine maleate (USP); Aripiprazole (JP18/USP/INN); Piperidolate hydrochloride (JAN); Monatepil maleate (JAN/USAN); Diphenylpyraline hydrochloride (JAN); Pheniramine maleate (JAN/USP); Carpronium chloride (JAN/INN); Blonanserin (JAN/INN); Remifentanil hydrochloride (JAN/USAN); Alprenolol hydrochloride (JP18/USAN); Betazole hydrochloride (JAN); Pimilprost (JAN/INN); Olopatadine hydrochloride (JP18/USP); Tiemonium iodide (JAN/INN); Olmesartan medoxomil (JP18/USP); Dexmedetomidine hydrochloride (JAN/USP); Tolvaptan (JP18/USAN/INN); Phenylpropanolamine hydrochloride (JAN/USP); Sulpiride (JP18/USAN/INN); Bosentan (USAN); Paramethasone acetate (JAN/USAN); Flunitrazepam (JP18/USAN/INN); Piroheptine hydrochloride (JAN); Conivaptan hydrochloride (JAN/USAN); Prednisolone sodium succinate (JP18/USP); Promethazine teoclate (JAN/INN); Bromazepam (JP18/USAN/INN); Clobazam (JAN/USAN/INN); Tofisopam (JP18/INN); Ritodrine hydrochloride (JP18/USP); Difluprednate (JAN/USAN/INN); Cloxazolam (JP18/INN); Solifenacin succinate (JAN/USAN/INN); Clobetasol propionate (JP18/USP); Clobetasone butyrate (JAN/USAN); Droxidopa (JP18/USAN/INN); Oxazolam (JP18/INN); Flutoprazepam (JP18/INN); Cyclofenil (JAN/INN); Flutazolam (JAN/INN); Nicergoline (JP18/USAN/INN); Medazepam (JP18/INN); Ethyl loflazepate (JP18/INN); Cinnarizine (JAN/USAN/INN); Pirenzepine hydrochloride (USAN); Midodrine hydrochloride (JAN/USP); Halcinonide (JAN/USP/INN); Secobarbital sodium (JAN/USP); Methylbenactyzium bromide (JP18/INN); Mexazolam (JAN/INN); Meclizine hydrochloride (JAN/USP); Diphenidol hydrochloride (USAN); Zotepine (JAN/INN); Mequitazine (JP18/INN); Diflorasone diacetate (JP18/USP); Clotiazepam (JP18/INN); Ketotifen fumarate (JP18/USAN); Urapidil (JP18/INN); Carbinoxamine maleate (JAN/USP); Epoprostenol sodium (JAN/USAN); Naloxone hydrochloride (JP18/USP); Dimethindene maleate (USAN); Tramazoline hydrochloride (JAN/USAN); Terguride (JAN/INN); Pirbuterol hydrochloride (JAN/USAN); Dinoprost tromethamine (JAN/USP); Fludiazepam (JP18/INN); Tramadol hydrochloride (JP18/USP); Betamethasone valerate (JP18/USP); Mianserin hydrochloride (JAN/USAN); Etomidoline (JAN/INN); Clenbuterol hydrochloride (JAN/USP); Tulobuterol hydrochloride (JP18); Fluorometholone (JP18/USP/INN); Bevantolol hydrochloride (JAN/USAN); Zopiclone (JP18/INN); Formoterol fumarate (USP); Prifinium bromide (JAN/INN); Metharbital (JAN/INN); Meperidine hydrochloride (USP); Ibudilast (JP18/INN); Ephedrine hydrochloride (JP18/USP); Amcinonide (JAN/USP/INN); Isoproterenol hydrochloride (USP); Fentanyl citrate (JP18/USP); Betamethasone acetate (JAN/USP); Norfenefrine hydrochloride (JAN); Flurazepam hydrochloride (JP18); Perazine maleate (JAN); Fenoterol hydrobromide (JAN); Deprodone propionate (JAN); Ethoheptazine citrate (JAN); Hydrocortisone succinate (JP18); Bunitrolol hydrochloride (JAN); Ifenprodil tartrate (JP18); Thioproperazine mesilate (JAN); Trifluoperazine maleate (JAN); Scopolamine butylbromide (JP18); Isopropyl unoprostone (JAN); Caffeine hydrate (JP18); Bupranolol hydrochloride (JP18); Homochlorcyclizine hydrochloride (JP18); Lisuride maleate (JAN); Diponium bromide (JAN/INN); Flumethasone pivalate (USP); Roxatidine acetate hydrochloride (JP18/USAN); Nemonapride (JAN/INN); Amosulalol hydrochloride (JP18); Esatenolol (JAN/INN); Opipramol hydrochloride (JAN/USAN); Ebastine (JP18/USAN/INN); Dihydrocodeine phosphate (JP18); Pipamperone hydrochloride (JAN); Propericiazine (JAN); Butropium bromide (JP18/INN); Trimebutine maleate (JP18); Bufetolol hydrochloride (JP18); Talipexole hydrochloride (JAN); Dexamethasone metasulfobenzoate sodium (JAN); Befunolol hydrochloride (JAN); Etizolam (JP18/INN); Levomepromazine hydrochloride (JAN/USAN); Pipethanate hydrochloride (JAN); Tiapride hydrochloride (JP18); Bevonium methylsulfate (JAN); Xaliproden hydrochloride (JAN); Valethamate bromide (JAN); Mosapramine hydrochloride (JAN); Beraprost sodium (JP18/USAN); Rilmazafone hydrochloride hydrate (JP18); Moxisylyte hydrochloride (JAN); Etilefrine hydrochloride (JP18); Mabuterol hydrochloride (JAN); Betahistine mesilate (JP18); Nimetazepam (JAN/INN); Diphenylpiperidinomethyldioxolan iodide (JAN); Bethanidine sulfate (JAN/USAN); Dexamethasone palmitate (JAN); Hydrocortisone butyrate (JP18/USP); Sarpogrelate hydrochloride (JP18); Diphenylpyraline teoclate (JAN); Pentagastrin (JAN/USAN/INN); Dexamethasone dipropionate (USAN); Methoxyphenamine hydrochloride (JAN); Betamethasone dipropionate (JP18/USP); Hyoscyamine methylbromide (JAN); Apafant (JAN/USAN/INN); Bepotastine besylate (USAN); Lormetazepam (JAN/USAN/INN); Naftopidil (JP18/INN); Cetrorelix acetate (JAN/USAN); Loteprednol etabonate (JAN/USAN); Nipradilol (JAN/INN); Alfuzosin hydrochloride (JAN/USAN); Darifenacin hydrobromide (JAN/USAN); Difeterol hydrochloride (JAN); Ciclesonide (JAN/USAN/INN); Fluticasone propionate (JAN/USP); Theophylline sodium acetate (JAN); Epinastine hydrochloride (JAN); Levocabastine hydrochloride (JAN/USP); Barbital (JP18/INN); Celiprolol hydrochloride (JAN/USAN); Clebopride malate (JP18); Halopredone acetate (JAN/USAN); Brotizolam (JP18/USAN/INN); Domperidone (JP18/USAN/INN); Isoxsuprine hydrochloride (JP18/USP); Haloxazolam (JP18/INN); Diflucortolone valerate (JP18); Proxyphylline (JAN/INN); Triprolidine hydrochloride (USP); Mebhydrolin napadisilate (JAN); Bopindolol malonate (JAN); Tilisolol hydrochloride (JAN); Thonzylamine hydrochloride (JAN/USAN); Oxprenolol hydrochloride (JP18/USP); Oxapium iodide (JP18/INN); Alclometasone dipropionate (JAN/USP); Fluocinolone acetonide (JP18/USP/INN); Arotinolol hydrochloride (JP18); Buserelin acetate (JAN/USAN); Clorprenaline hydrochloride (JAN/USAN); Fabesetron hydrochloride (JAN); Landiolol hydrochloride (JAN/USAN); Mozavaptane hydrochloride (JAN); Panazepide (JAN); Perazine dimalonate (JAN); Pibutidine hydrochloride (JAN); Ornoprostil (JAN/INN); Methixene hydrochloride (USAN); Tiquizium bromide (JAN/INN); Eptazocine hydrobromide (JAN); Hydrocortisone probutate (USAN); Bunazosin hydrochloride (JP18); Enprostil (JAN/USAN/INN); Haloperidol decanoate (JAN/USP); Fonazine mesylate (USAN); Docarpamine (JAN/INN); Dilevalol hydrochloride (JAN/USAN); Pratosartan (JAN/INN); Taltirelin hydrate (JP18); Tiotropium bromide hydrate (JAN); Ziprasidone hydrochloride (USP); Oxitropium bromide (JAN/INN); Dexamethasone valerate (JAN); L-Methylephedrine hydrochloride (JAN); Aclatonium napadisilate (JAN); Indenolol hydrochloride (JP18); Travoprost (JAN/USP/INN); Silodosin (JP18/INN); Eletriptan hydrobromide (JAN/USAN); N-Methylscopolamine methylsulfate (JAN); Trimetoquinol hydrochloride; Pipethanate ethobromide (JAN); Tandospirone citrate (JAN/USAN); Mosapride citrate hydrate (JP18); Prednisolone farnesylate (JAN); Apomorphine hydrochloride (USP); Protirelin tartrate hydrate (JP18); Angiotensin II (USAN); Oxtriphylline (USP); Secretin (JAN/USAN/INN); Prochlorperazine mesilate (JAN); Betamethasone butyrate propionate (JAN); Setiptiline maleate (JAN); Timiperone (JAN); Perphenazine maleate (JP18); Pralmorelin dihydrochloride (USAN); Clinprost (JAN/INN); Pridinol mesilate (JAN); Isoproterenol sulfate (USP); Diphenylimidazole (JAN); Atropine sulfate (JP18/USP); Homatropine methylbromide (USP); Scopolamine hydrobromide (USP); Gemeprost (JAN/USAN/INN); Brimonidine tartrate (JAN/USAN); Metipranolol hydrochloride; Eprosartan mesylate (USAN); Buclizine hydrochloride (USAN); Cyclizine lactate (BAN); Tripelennamine hydrochloride (USP); Cisapride (JAN); Isoetharine hydrochloride (USP); Naltrexone hydrochloride (USP); Ziprasidone mesylate (USAN); Codeine phosphate (USP); Methadone hydrochloride (JAN/USP); Nalmefene hydrochloride; Tetracosactide acetate (JAN); Indium In 111 pentetreotide (USP); dl-Methylephedrine hydrochloride (JP18); Pentazocine lactate (USP); Histrelin acetate; Sermorelin acetate (USAN); Glucagon hydrochloride; Albuterol (USP); Phenindamine tartrate (USAN); Epinephrine bitartrate (USP); l-Isoprenaline hydrochloride (JP18); Tulobuterol (JP18/INN); Prednisolone hemisuccinate (USP); Chlorprothixene hydrochloride (JAN); Fluphenazine maleate (JAN); Dexamethasone acetate (JAN/USP); Pilocarpine hydrochloride (JP18/USP); Lobeline hydrochloride (JAN); Hexamethonium bromide (JAN/INN); Ethylmorphine hydrochloride hydrate (JP18); Tubocurarine chloride (USP); Sultopride hydrochloride (JAN); Dihydroergotamine mesylate (USP); Ipratropium bromide (USP); Metoclopramide hydrochloride (JAN); Pentazocine hydrochloride (JAN/USP); Cyproheptadine hydrochloride (JP18/USP); Desmopressin acetate (USP); Flupentixol dihydrochloride (JAN); Levallorphan tartrate (JP18); Trimeprazine tartrate (USP); Biperiden hydrochloride (JP18/USP); Biperiden lactate (JAN/USP); Levomepromazine maleate (JP18/USAN); Emedastine difumarate (JP18/USP); Octreotide acetate (JAN); Amobarbital sodium (JAN/USP); Pentobarbital calcium (JP18); Ergoloid mesylates (USP); Morphine hydrochloride hydrate (JP18); Suxamethonium chloride hydrate (JP18); Levalbuterol hydrochloride (USP); Iomazenil (123I) (JAN/INN); Betamethasone benzoate (USP); Clocortolone pivalate (USP); Hydrocortisone valerate (USP); Medrysone (USAN); Gallamine triethiodide (USP); Adenosine triphosphate disodium hydrate (JAN); Doxylamine succinate (USP); Acebutolol (USAN/INN); Loxapine (USAN/INN); Bisoprolol (JAN/USAN/INN); Carboprost (USAN/INN); Dipivefrin (USAN); Thiethylperazine (USAN/INN); Methysergide (USAN/INN); Metoprolol (USAN/INN); Ritodrine (USAN/INN); Ketanserin (USAN/INN); Lobeline (INN); Histrelin (USAN/INN); Clocapramine hydrochloride hydrate (JP18); Perospirone hydrochloride hydrate (JAN); Metipranolol (USAN/INN); Verlukast (USAN/INN); Primidolol (USAN/INN); Hexoprenaline sulfate (USAN); Procaterol hydrochloride (USAN); Lidamidine hydrochloride (USAN); Selfotel (USAN/INN); Flutropium bromide (JAN); Diphenhydramine salicylate (JAN); Timepidium bromide hydrate (JP18); Flesinoxan (INN); Sunepitron hydrochloride (USAN); Eptapirone (INN); Flibanserin (USAN/INN); Agomelatine (INN); Montirelin (INN); Israpafant (JAN/INN); Dexamethasone acefurate (USAN/INN); Dexamethasone beloxil (USAN); Abecarnil (INN); Orphenadrine hydrochloride; Diethazine hydrochloride; Acepromazine maleate (USP); Methoxypromazine maleate; Perazine fendizoate (JAN); Prochlorperazine edisylate (USP); Thiethylperazine malate (JAN); Thiothixene hydrochloride (USP); Clopenthixol (USAN); Denopamine (JAN/INN); Pagoclone (USAN/INN); Ocinaplon (USAN/INN); Butobarbital (BAN); Pipamperone (USAN/INN); Moperone (INN); Eszopiclone (JAN/USP/INN); Trifluperidol (USAN/INN); Bromperidol decanoate (USAN); Benperidol (USAN/INN); Alentemol hydrobromide (USAN); Indiplon (USAN/INN); Butaclamol hydrochloride (USAN); Carphenazine maleate (USAN); Fananserin (USAN/INN); Iloperidone (USAN/INN); Mazapertine succinate (USAN); Mesoridazine (USAN/INN); Ocaperidone (USAN); Oxiperomide (USAN/INN); Pipotiazine palmitate (USAN); Piquindone hydrochloride (USAN); Remoxipride (USAN); Remoxipride hydrochloride (USAN); Setoperone (USAN/INN); Tiospirone hydrochloride (USAN); Ramelteon (JAN/USAN/INN); Somatropin (USP/INN); Menotropins (USAN); Devazepide (USAN/INN); Talampanel (INN); Talibegron hydrochloride (USAN); Alprostadil alfadex (JP18); Tarazepide (INN); Rosaprostol (INN); Beraprost (USAN); Iloprost (USAN/INN); Limaprost (INN); Bimatoprost (JAN/USAN/INN); Sulprostone (USAN/INN); Meteneprost (USAN/INN); Cloprostenol sodium (USP); Itopride hydrochloride (JAN); Tegaserod maleate (USAN); Pranlukast hydrate (JP18); Abarelix (USAN/INN); Ablukast (USAN/INN); Ablukast sodium (USAN); Aceclidine (USAN/INN); Acrivastine (USAN/INN); Adaprolol maleate (USAN); Adatanserin hydrochloride (USAN); Adenosine phosphate (USAN/INN); Adinazolam (USAN/INN); Adinazolam mesylate (USAN); Adrenalone (USAN/INN); Adrogolide hydrochloride (USAN); Acamprosate calcium (JAN/USAN); Alemcinal (USAN/INN); Almotriptan (USAN); Almotriptan malate (USP); Alniditan dihydrochloride (USAN); Alpidem (USAN/INN); Alprenoxime hydrochloride (USAN); Altanserin tartrate (USAN); Altinicline maleate (USAN); Cinalukast (USAN/INN); Pobilukast edamine (USAN); Ritolukast (USAN/INN); Sulukast (USAN/INN); Tomelukast (USAN/INN); Limaprost alfadex (JP18); Alvameline maleate (USAN); Alvimopan (USAN); Amesergide (USAN/INN); Amidephrine mesylate (USAN); Amiodarone (USAN/INN); Amlintide (USAN/INN); Angiotensin amide (USAN); Anileridine (USP/INN); Anileridine hydrochloride (USP); Antazoline phosphate (USP); Apaxifylline (USAN/INN); Aprepitant (JAN/USP/INN); Aptiganel hydrochloride (USAN); Arbaprostil (USAN/INN); Arbutamine hydrochloride (USAN); Arformoterol tartrate (USAN); Argipressin tannate (USAN); Asenapine maleate (JAN/USAN); Atiprosin maleate (USAN); Atosiban (USAN/INN); Atrasentan hydrochloride (USAN); Atropine oxide hydrochloride (USAN); Avitriptan fumarate (USAN); Bamifylline hydrochloride (USAN); Barmastine (USAN/INN); Benapryzine hydrochloride (USAN); Benzetimide hydrochloride (USAN); Benzilonium bromide (USAN/INN); Besonprodil (USAN); Betahistine hydrochloride (USP); Binodenoson (USAN/INN); Binospirone mesylate (USAN); Bretazenil (USAN/INN); Brifentanil hydrochloride (USAN); Bromocriptine (USAN/INN); Bromodiphenhydramine hydrochloride (USP); Bucindolol hydrochloride (USAN); Bunolol hydrochloride (USAN); Butabarbital (USP); Butaprost (USAN/INN); Butopamine (USAN/INN); Butorphanol (USAN/INN); Butoxamine hydrochloride (USAN); Apadenoson (USAN); Aplindore fumarate (USAN); Atilmotin (USAN/INN); Befetupitant (USAN/INN); Mazaticol hydrochloride hydrate (JAN); Gonadorelin diacetate (JP18); Dinoprostone betadex (JAN); Chlorpromazine hibenzate (JAN); Profenamine hibenzate (JAN); Diphenhydramine tannate (JP18); Elcatonin (JP18/INN); Promethazine methylenedisalicylate (JAN); Prednisolone valerate acetate (JAN); Mometasone furoate hydrate (JAN); Somatorelin acetate (JAN); Teriparatide acetate (JAN); Diphenhydramine laurylsulfate (JAN); Nicotine (USP); Capromorelin tartrate (USAN); Carboprost methyl (USAN); Carbuterol hydrochloride (USAN); Carfentanil citrate (USAN); Carvedilol phosphate (USAN); Ceruletide (USAN/INN); Ceruletide diethylamine (USAN); Cetamolol hydrochloride (USAN); Chlorpheniramine polistirex (USAN); Choriogonadotropin alfa (USAN/INN); Cicloprolol hydrochloride (USAN); Cidoxepin hydrochloride (USAN); Ciladopa hydrochloride (USAN); Cimaterol (USAN/INN); Cimetidine hydrochloride (USP); Cipralisant maleate (USAN); Ciprostene calcium (USAN); Clebopride (USAN); Clemastine (USAN); Clocortolone acetate (USAN); Zuclopenthixol (INN); Cloprednol (USAN/INN); Clorazepate monopotassium (USAN); Closiramine aceturate (USAN); Codeine polistirex (USAN); Codeine sulfate (USP); Colterol mesylate (USAN); Corticorelin acetate (USAN); Corticorelin ovine triflutate (USAN); Corticotropin zinc hydroxide; Cortivazol (USAN); Cyclazocine (USAN/INN); Cycliramine maleate (USAN); Cyclizine (INN); Cyclizine hydrochloride (USP); Daltroban (USAN/INN); Dapiprazole hydrochloride (USAN); Darifenacin (USAN/INN); Deflazacort (USAN/INN); Deltibant (USAN/INN); Delucemine hydrochloride (USAN); Denufosol tetrasodium (USAN); Descinolone acetonide (USAN); Desloratadine (JAN/USP/INN); Desonide (USP/INN); Desoximetasone (USP/INN); Detomidine hydrochloride (USAN); Dexbrompheniramine maleate (USP); Dexetimide (USAN/INN); Hydrocodone bitartrate (USP); Dexpropranolol hydrochloride (USAN); Dextofisopam (USAN/INN); Dextromethorphan (USP); Dextromethorphan polistirex (USAN); Dextrorphan hydrochloride (USAN); Dextrothyroxine sodium (USAN); Diacetolol hydrochloride (USAN); Oxycodone terephthalate (USP); Difenoxin (USAN/INN); Diflucortolone (USAN); Diflucortolone pivalate (USAN); Atropine methylbromide (JAN); Dihexyverine hydrochloride (USAN); Dihydrocodeine bitartrate (USP); Diphenhydramine citrate (USP); Diphenidol (USAN/INN); Diphenidol pamoate (USAN); Diphenoxylate hydrochloride (USP); Diquafosol tetrasodium (USAN); Dizocilpine maleate (USAN); Dobutamine (USAN/INN); Dobutamine lactobionate (USAN); Dobutamine tartrate (USAN); Domazoline fumarate (USAN); Donetidine (USAN); Dopexamine (USAN/INN); Dopexamine hydrochloride (USAN); Dorastine hydrochloride (USAN); Doxofylline (USAN/INN); Corticorelin (human) (JAN); Ecopipam hydrochloride (USAN); Edonentan (USAN); Efletirizine dihydrochloride (USAN); Eglumetad (USAN); Elantrine (USAN); Elucaine (USAN); Elzasonan citrate (USAN); Elzasonan hydrochloride (USAN); Enisoprost (USAN/INN); Enprofylline (USAN/INN); Ephedrine sulfate (USP); Epinephryl borate (USP); Chlorpromazine phenolphthalinate (JAN); Perphenazine fendizoate (JAN); Eprosartan (USAN/INN); Esmirtazapine maleate (USAN); Esoxybutynin chloride (USAN); Etafedrine hydrochloride (USAN); Etalocib (USAN); Ethybenztropine (USAN); Etilevodopa (USAN/INN); Etintidine hydrochloride (USAN); Eucatropine hydrochloride (USP XXXII); Exaprolol hydrochloride (USAN); Exenatide (JAN/USAN/INN); Ezlopitant (USAN/INN); Fadolmidine hydrochloride (USAN); Saralasin acetate (USAN); Fandosentan potassium (USAN); Farampator (USAN/INN); Felypressin (USAN/INN); Fenfluramine hydrochloride (JAN/USAN); Fenobam (USAN); Fenoterol (USAN/INN); Fiduxosin hydrochloride (USAN); Fingolimod hydrochloride (JAN/USAN); Flestolol sulfate (USAN); Flucloronide (USAN); Flumethasone (USAN); Flunisolide acetate (USAN); Fluocortin butyl (USAN); Fluocortolone (USAN/INN); Fluocortolone caproate (USAN); Fluorometholone acetate (USP); Fluparoxan hydrochloride (USAN); Fluprednisolone (USAN/INN); Fluprednisolone valerate (USAN); Forasartan (USAN/INN); Formocortal (USAN/INN); Fospropofol disodium (USAN); Frovatriptan succinate (USAN); Gaboxadol (USAN/INN); Ganaxolone (USAN/INN); Ganirelix acetate (JAN/USAN); Gantacurium chloride (USAN/INN); Gavestinel (USAN/INN); Gepirone hydrochloride (USAN); Glemanserin (USAN/INN); Gonadorelin acetate (USP); Guanabenz (USAN/INN); Goserelin (USAN/INN); Halobetasol propionate (USP); Follitropin alfa (genetical recombination) (JAN); Follitropin beta (genetical recombination) (JAN); Heteronium bromide (USAN/INN); Histamine phosphate (USP); Hydrocodone polistirex (USAN); Hydrocortisone hemisuccinate (USP); Hyoscyamine hydrobromide (USP); Ibopamine (USAN/INN); Ibutamoren mesylate (USAN); Icatibant acetate (JAN/USAN); Icotidine (USAN); Idremcinal (USAN/INN); Ifetroban (USAN/INN); Ifetroban sodium (USAN); Imiloxan hydrochloride (USAN); Impromidine hydrochloride (USAN); Indoramin (USAN/INN); Indoramin hydrochloride (USAN); Indorenate hydrochloride (USAN); Ipsapirone hydrochloride (USAN); Isoetharine (USP); Isoetharine mesylate (USP); Istradefylline (JAN/USAN/INN); Iturelix (USAN/INN); Ketazocine (USAN/INN); Ketazolam (USAN/INN); Lanreotide acetate (JAN/USAN); Lavoltidine succinate (USAN); Lecozotan hydrochloride (USAN); Lergotrile (USAN/INN); Lergotrile mesylate (USAN); Levalbuterol sulfate (USAN); Levalbuterol tartrate (USAN); Levdobutamine lactobionate (USAN); Levobetaxolol hydrochloride (USAN); Levomethadyl acetate (USAN); Levonantradol hydrochloride (USAN); Levotofisopam (USAN/INN); Lexipafant (USAN/INN); Licostinel (USAN/INN); Lixivaptan (USAN/INN); Lofentanil oxalate (USAN); Lofexidine hydrochloride (USAN); Lubazodone hydrochloride (USAN); Lupitidine hydrochloride (USAN); Lurasidone hydrochloride (JAN/USAN); Lutrelin acetate (USAN); Lutropin alfa (USAN/INN); Maropitant citrate (USAN); Mebeverine hydrochloride (USAN); Medazepam hydrochloride (USAN); Medetomidine hydrochloride (USAN); Medroxalol (USAN/INN); Medroxalol hydrochloride (USAN); Memantine hydrochloride (JAN/USP); Meptazinol hydrochloride (USAN); Metalol hydrochloride (USAN); Metaproterenol polistirex (USAN); Perphenazine hydrochloride; Methacholine chloride (JAN/USP/INN); Methadyl acetate (USAN); Methdilazine (INN); Methdilazine hydrochloride (USP); Methohexital (USP/INN); Methylprednisolone hemisuccinate (USP); Methylprednisolone sodium phosphate (USAN); Methylprednisolone suleptanate (USAN/INN); Metiamide (USAN/INN); Metkephamid acetate (USAN); Metoclopramide hydrochloride (USP); Metopimazine (USAN/INN); Metoprolol fumarate (USP); Metoquizine (USAN/INN); Metreleptin (USAN/INN); Metrenperone (USAN/INN); Midazolam maleate (USAN); Milameline hydrochloride (USAN); Trimetoquinol hydrochloride hydrate (JP18); Mirfentanil hydrochloride (USAN); Mitemcinal fumarate (USAN); Moxilubant maleate (USAN); Moxonidine (USAN/INN); Nabilone (USAN/INN); Nafronyl oxalate (USAN); Nalmefene (USAN/INN); Naltrexone (USAN/INN); Nantradol hydrochloride (USAN); Napamezole hydrochloride (USAN); Naxagolide hydrochloride (USAN); Naxifylline (USAN/INN); Nebivolol (USAN/INN); Neramexane mesylate (USAN); Netupitant (USAN/INN); Nicotine bitartrate (USAN); Nicotine polacrilex (USP); Nivazol (USAN); Noberastine (USAN/INN); Norepinephrine bitartrate (USP); Ocfentanil hydrochloride (USAN); Octodrine (USAN/INN); Octreotide pamoate (USAN); Olmesartan (USAN/INN); Olvanil (USAN); Serum gonadotrophin (JAN); Pirenzepine hydrochloride hydrate (JP18); Formoterol fumarate hydrate (JP18); Oxilorphan (USAN/INN); Oxycodone (USAN/INN); Paliperidone (JAN/USP/INN); Paliperidone palmitate (JAN/USAN); Pamatolol sulfate (USAN); Panadiplon (USAN/INN); Parapenzolate bromide (USAN/INN); Parathyroid hormone (human) (USAN); Procaterol hydrochloride hydrate (JP18); Pazinaclone (USAN/INN); Pegvisomant (USAN/INN); Pelanserin hydrochloride (USAN); Pentapiperium methylsulfate (USAN); Aminophylline hydrate (JP18); Perzinfotel (USAN/INN); Phencarbamide (USAN); Phencyclidine hydrochloride (USAN); Oxycodone hydrochloride hydrate (JP18); Phenylpropanolamine polistirex (USAN); Piboserod hydrochloride (USAN); Picumeterol fumarate (USAN); Pilocarpine nitrate (USP); Pizotyline (USAN); Poldine methylsulfate (USAN); Pramipexole (USAN/INN); Practolol (USAN); Pramlintide (USAN/INN); Pramlintide acetate (USAN); Prazarelix acetate (USAN); Prednicarbate (USP/INN); Prednival (USAN); Progabide (USAN/INN); Propenzolate hydrochloride (USAN); Propiram fumarate (USAN); Propoxyphene napsylate (USAN); Propylhexedrine (USP/INN); Prostalene (USAN); Proxorphan tartrate (USAN); Pseudoephedrine polistirex (USAN); Pseudoephedrine sulfate (USP); Pyrilamine maleate (USP); Pyroxamine maleate (USAN); Quadazocine mesylate (USAN); Quinelorane hydrochloride (USAN); Quinpirole hydrochloride (USAN); Racepinephrine (USP/INN); Racepinephrine hydrochloride (USP); Raclopride C11 (USAN); Ractopamine hydrochloride (USP); Ranitidine bismuth citrate (USAN); Rapacuronium bromide (USAN/INN); Regadenoson (USAN); Remacemide hydrochloride (USAN); Reproterol hydrochloride (USAN); Resocortol butyrate (USAN); Ridogrel (USAN/INN); Rimexolone (USP/INN); Rimiterol hydrobromide (USAN); Rimonabant (JAN/USAN/INN); Rioprostil (USAN/INN); Rismorelin porcine (USAN); Ritanserin (USAN/INN); Rizatriptan sulfate (USAN); Rocastine hydrochloride (USAN); Rotigotine (JAN/USAN/INN); Rotoxamine (USAN/INN); Sabcomeline hydrochloride (USAN); Salmeterol (USAN/INN); Saprisartan potassium (USAN); Sarizotan hydrochloride (USAN); Seglitide acetate (USAN); Selodenoson (USAN/INN); Semparatide acetate (USAN); Seractide acetate (USAN); Sergolexole maleate (USAN); Sibenadet hydrochloride (USAN); Solabegron hydrochloride (USAN); Somatrem (USAN); Sonepiprazole mesylate (USAN); Soterenol hydrochloride (USAN); Spiradoline mesylate (USAN); Sufentanil (USAN/INN); Sufotidine (USAN/INN); Sulamserod hydrochloride (USAN); Sulotroban (USAN/INN); Suritozole (USAN/INN); Talnetant hydrochloride (USAN); Talsaclidine fumarate (USAN); Tapentadol (USAN/INN); Tasosartan (USAN/INN); Tazifylline hydrochloride (USAN); Tazolol hydrochloride (USAN); Tazomeline citrate (USAN); Tebanicline tosylate (USAN); Tecadenoson (USAN/INN); Tecastemizole (USAN/INN); Tegaserod (USAN/INN); Tematropium methylsulfate (USAN); Temelastine (USAN/INN); Teriparatide (USP/INN); Tesmilifene hydrochloride (USAN); Theophylline (USP); Theophylline sodium glycinate (USP); Thiamylal; Thyrotropin alfa (USAN/INN); Ticabesone propionate (USAN); Ticolubant (USAN/INN); Tiletamine hydrochloride (USP); Tilidine hydrochloride (USAN); Tiotidine (USAN/INN); Tipredane (USAN); Tiprenolol hydrochloride (USAN); Tixocortol pivalate (USAN); Tofenacin hydrochloride (USAN); Tolamolol (USAN/INN); Tonazocine mesylate (USAN); Toquizine (USAN); Tralonide (USAN/INN); Traxoprodil mesylate (USAN); Trefentanil hydrochloride (USAN); Treprostinil (JAN/USAN/INN); Triamcinolone acetonide sodium phosphate (USAN); Triampyzine sulfate (USAN); Trimazosin hydrochloride (USAN); Trimoprostil (USAN/INN); Tripelennamine citrate; Triptorelin (USAN/INN); Triptorelin pamoate (USAN); Tropanserin hydrochloride (USAN); Trimeperidine (INN); Urofollitropin (USAN/INN); Imidafenacin (JAN/INN); Tafluprost (JAN/USAN/INN); Vapiprost hydrochloride (JAN/USAN); Vapreotide (USAN/INN); Varenicline tartrate (JAN/USAN); Vestipitant mesylate (USAN); Fluticasone furoate (JAN/USAN/INN); Vofopitant dihydrochloride (USAN); Xaliproden (USAN); Xamoterol (USAN); Xamoterol fumarate (USAN); Xanomeline (USAN); Xanomeline tartrate (USAN); Xorphanol mesylate (USAN); Xylamidine tosylate (USAN); Xylazine hydrochloride (USP); Zalospirone hydrochloride (USAN); Zaltidine hydrochloride (USAN); Zinterol hydrochloride (USAN); Zolamine hydrochloride (USAN); Zolertine hydrochloride (USAN); Zucapsaicin (USAN/INN); Dabuzalgron hydrochloride (USAN); Enadoline hydrochloride (USAN); Renzapride (INN); Follitropin delta (USAN); Liraglutide (USAN/INN); Nalfurafine hydrochloride (JAN/USAN); Gonadotropin, chorionic (USP); Purified human menopausal gonadotrophin (JAN); Thyroid (USP); Octreotide acetate (USP); Corticotropin, repository (USP); Teriparatide acetate (USAN); Alcaftadine (JAN/USAN/INN); Bedoradrine sulfate (USAN); Bifeprunox (USAN/INN); Bifeprunox mesylate (USAN); Bremelanotide (USAN/INN); Casopitant mesylate (USAN); Fosaprepitant dimeglumine (USAN); Lorcaserin hydrochloride (USAN); Methylnaltrexone bromide (JAN/USAN); Nebivolol hydrochloride (USAN); Olanzapine pamoate (USAN); Pruvanserin (USAN/INN); Epanolol (USAN/INN); Tesamorelin (USAN); Tezampanel (USAN); Tipelukast (USAN); Vabicaserin hydrochloride (USAN); Yohimbine hydrochloride (USP); Terlipressin (USAN/INN); Meprednisone (USP/INN); Hydrocortisone aceponate (INN); Oxyphenonium bromide (INN); Diphemanil metilsulfate (INN); Talbutal (INN); Acamprosate (INN); Acepromazine (INN); Fenpiverinium bromide (INN); Niperotidine (INN); Dexamethasone cipecilate (JAN/INN); Ambrisentan (JAN/INN); Rociverine (INN); Difemerine (INN); Penthienate bromide (NF XIII); Otilonium bromide (INN); Pipenzolate bromide (INN); Isometheptene mucate (USP); Cimetropium bromide (JAN/INN); Bromopride (INN); Alizapride (INN); Loperamide oxide (INN); Alclometasone (INN); Alfentanil (INN); Alfuzosin (INN); Alimemazine (INN); Buprenorphine (JAN/INN); Alprenolol (INN); Sitaxentan (USAN/INN); Mepindolol (INN); Tertatolol (INN); Cloranolol (INN); Talinolol (INN); Thenalidine (INN); Chloropyramine (INN); Tolpropamine (INN); Bamipine (INN); Chlorphenoxamine (INN); Fluprednidene (INN); Halometasone (INN); Methylprednisolone aceponate (INN); Tiratricol (USAN/INN); Quinagolide (INN/BAN); Fesoterodine (INN); Ornipressin (INN); Demoxytocin (INN); Carbetocin (USAN/INN/BAN); Prednylidene (INN); Buserelin (INN); Dimethyltubocurarine (BAN); Fazadinium bromide (INN); Esketamine (USAN/INN); Nicomorphine (INN); Diamorphine (BAN); Barbexaclone (INN); Phenglutarimide (INN); Bornaprine (INN); Tropatepine (INN); Piribedil (INN); Budipine (INN); Cyamemazine (INN); Melperone (INN); Amisulpride (INN); Levosulpiride (INN); Captodiame (BAN); Loprazolam (INN); Cinolazepam (INN); Clomethiazole (INN); Choline alfoscerate (INN); Bambuterol (INN); Pholcodine (INN); Chlorphenamine (INN); Histapyrrodine (INN); Oxomemazine (INN); Levocetirizine (USAN/INN); Pyrrobutamine (BAN); Deptropine (INN); Pimethixene (INN); Rupatadine (USAN/INN); Alsactide (INN); Somatostatin (INN); Amantadine (INN); Amosulalol (INN); Antazoline (INN); Antazoline hydrochloride; Apomorphine (BAN); Apraclonidine (INN); Arformoterol (INN); Paramethasone (INN); Arotinolol (INN); Atosiban acetate; Atropine oxide (INN); Azatadine (INN); Azelastine (INN); Bambuterol hydrochloride; Bamifylline (INN); Bamipine dihydrochloride; Bamipine lactate; Beclometasone (INN); Befunolol (INN); Benzatropine (INN); Benzetimide (INN); Betahistine (INN); Betaxolol (INN); Bisulepin; Bisulepin hydrochloride; Bitolterol (INN); Bopindolol (INN); Bosentan (INN); Brimonidine (INN); Brompheniramine (INN); Buclizine (INN); Bunazosin (INN); O-Acetyldihydrocodeine hydrochloride; Adrenalone hydrochloride; Alizapride hydrochloride; Budipine hydrochloride; Bupranolol (INN); Buspirone (INN); Caffeine citrate (USP); Carazolol (INN); Carbinoxamine (INN); Carfentanil (INN); Carteolol (INN); Celiprolol (INN); Cetirizine (INN); Cetrorelix (INN); Cevimeline (INN); Chloropyramine hydrochloride; Clazosentan sodium (JAN/USAN); Chlorphenoxamine hydrochloride; Chlorprothixene acetate; Chlorprothixene citrate; Cinitapride (INN); Cinitapride tartrate; Clenbuterol (INN); Clobetasol (INN); Clobetasone (INN); Clocapramine (INN); Clocortolone (INN); Clomethiazole edisilate; Cloprostenol (INN); Cinnarizine dihydrochloride; Codeine hydrochloride; Zibotentan (JAN/USAN/INN); Conivaptan (INN); Cortisone (INN); Cyamemazine tartrate; Cyclopentolate (INN); Cyproheptadine (INN); Cytisinicline (USAN); Dapiprazole (INN); Delorazepam (INN); Deptropine citrate; Dexamethasone 21-acetate; Dexamethasone isonicotinate; Dexamethasone sodium hemisulfate; Dexamethasone 21-tebutate; Dexamethasone 21-valerate; Dexamethasone phenylpropionate; Dexamethasone phosphate; Dexchlorpheniramine (INN); Dexetimide hydrochloride; Dextropropoxyphene (INN); Diacetylmorphine hydrochloride; Dichlorisone (INN); Dichlorisone acetate; Dicycloverine (INN); Dihexyverine (INN); Diethazine (INN); Diflorasone (INN); Dihydrocodeine (INN); Dihydrocodeine thiocyanate; Dihydroergocristine mesilate (BAN); Dihydroergocristine (BAN); Dihydroergocryptine; Dihydroergocryptine mesilate; Dihydroergotamine (INN); Dihydroergotamine tartrate; Dimetindene (INN); Dimetotiazine (INN); Dioxopromethazine hydrochloride; Diphenoxylate (INN); Diphenylpyraline (INN); Diprenorphine (INN); Diprenorphine hydrochloride; Domperidone maleate; Dopamine (INN); Doxazosin (INN); Doxepin (INN); Doxylamine (INN); Eletriptan (INN); Embramine (INN); Emedastine (INN); Epinastine (INN); Eptazocine (INN); Ergometrine (INN); Ergotamine (INN); Esmolol (INN); Ethylmorphine (BAN); Etilefrine (INN); Etorphine (INN); Fenfluramine (INN); Fenoldopam (INN); Fentonium bromide (INN); Fertirelin (INN); Fexofenadine (INN); Fluocortin (INN); Fluocortolone 21-pivalate; Flupamesone; Flupentixol decanoate; Fluphenazine (INN); Fluprednidene acetate; Fluticasone (INN); Formoterol (INN); Frovatriptan (INN); Ganirelix (INN); Velneperit (USAN/INN); Gonadorelin (INN); Guanfacine (INN); Haloperidol lactate; Halopredone (INN); Hexoprenaline (INN); Histamine (DCF); Homochlorcyclizine (INN); Hydrocodone (INN); Hydrocodone hydrochloride; Hydromorphone (INN); Hydroxyzine (INN); Ibopamine hydrochloride; Ifenprodil (INN); Iloprost tromethamine; Azilsartan medoxomil (USAN); Penbutolol (INN); Indenolol (INN); Isoprenaline (INN); Isothipendyl (INN); Isoxsuprine (INN); Isoxsuprine lactate; Itopride (INN); Ketamine (INN); Ketanserin tartrate; Ketobemidone (INN); Ketobemidone hydrochloride; Ketotifen (INN); Labetalol (INN); Leuprolide (USAN); Levobunolol (INN); Levocabastine (INN); Levocetirizine dihydrochloride (USP); Levomethadone (INN); Levomethadone hydrochloride; Levorphanol (INN); Levosalbutamol (INN); Levothyroxine (BAN); Lidamidine (INN); Liothyronine (INN); Liothyronine hydrochloride; Lisuride (INN); Lobeline sulfate; Lofexidine (INN); Loperamide (INN); Loprazolam mesilate; Losartan (INN); Loteprednol (INN); Loxapine hydrochloride; Mazaticol (INN); Mebeverine (INN); Mebhydrolin (INN); Meclozine (BAN); Medetomidine (INN); Melatonin (JAN); Melperone hydrochloride; Memantine (INN); Meptazinol (INN); Mepyramine (INN); Metaraminol (INN); Methadone (BAN); Methoxamine (BAN); Methyldopa (INN); Methylephedrine (BAN); Methylergometrine (INN); Metixene (INN); Trimazosin (INN); Mianserin (INN); Midodrine (INN); Molindone (INN); Mometasone (INN); Montelukast (INN); Morphine (BAN); Morphine tartrate; Mosapramine (INN); Mosapride (INN); Moxisylyte (INN); Nafarelin (INN); Naftidrofuryl (INN); Nalbuphine (INN); Naloxone (INN); Naphazoline (INN); Naratriptan (INN); Nefazodone (INN); Nicergoline tartrate; Nicomorphine hydrochloride; Nonivamide (INN); Nordazepam (INN); Norepinephrine hydrochoride; Norfenefrine (INN); Olopatadine (INN); Opipramol (INN); Orciprenaline (INN); Orphenadrine (INN); Oxprenolol (INN); Oxymetazoline (INN); Oxymorphone (INN); Oxyphencyclimine (INN); Pergolide (INN); Perphenazine decanoate; Perphenazine enantate; Pethidine (INN); Phenindamine (INN); Pheniramine (INN); Phenobarbital diethylamine; Phenoxybenzamine (INN); Phentolamine (INN); Phenylephrine (INN); Phenylephrine tartrate; Phenylpropanolamine (INN); Pilocarpine borate; Piperidolate (INN); Pipethanate (INN); Pipotiazine (INN); Pirbuterol (INN); Pirenzepine (USAN/INN); Piroheptine (INN); Pizotifen malate; Pranlukast (INN); Prazosin (INN); Prednisolone pivalate; Prednisolone sodium metazoate (USAN); Prednisolone 21-(sodium tetrahydrophthalate); Prednisolone steaglate (BAN); Prednisone acetate; Pridinol (INN); Pridinol hydrochloride; Procaterol (INN); Procyclidine (INN); Profenamine (INN); Proligestone (INN); Promazine (INN); Promethazine maleate; Propiverine (INN); Propranolol (INN); Propylhexedrine hydrochloride; Pseudoephedrine (INN); Quetiapine (INN); Quinagolide hydrochloride (BAN); Remifentanil (INN); Reproterol (INN); Resocortol (INN); Rilmazafone (INN); Rilmenidine (INN); Rizatriptan (INN); Ropinirole (USAN/INN); Roxatidine (INN); Roxatidine acetate (BAN); Rupatadine fumarate (JAN/USAN); Sarmazenil (INN); Sarpogrelate (INN); Sermorelin (INN); Setiptiline (INN); Sitaxentan sodium (USAN); Solifenacin (INN); Somatorelin (INN); Sotalol (INN); Sultopride (INN); Talipexole (INN); Tamsulosin (INN); Tandospirone (INN); Terazosin (INN); Terbutaline (INN); Terlipressin acetate (JAN); Tertatolol hydrochloride; Tetryzoline (INN); Thioproperazine (INN); Thonzylamine (INN); Tiapride (INN); Tiaprost (INN); Tiemonium methylsulfate; Tiletamine (INN); Tilidine (INN); Tilisolol (INN); Timolol (INN); Tixocortol (INN); Tizanidine (INN); Tolazoline (INN); Tramadol (INN); Tramazoline (INN); Trazodone (INN); Treprostinil monosodium salt; Tretoquinol (INN); Degarelix acetate (USAN); Trifluoperazine (INN); Trifluperidol hydrochloride; Trihexyphenidyl (INN); Trimebutine (INN); Tripelennamine (INN); Triphosadenine (DCF); Triphosadenine disodium salt; Triprolidine (INN); Triptorelin acetate; Tropatepine hydrochloride; Tubocurarine chloride (INN); Ulobetasol (INN); Unoprostone (INN); Urapidil hydrochloride; Varenicline (INN); Xylazine (USP/INN); Xylometazoline (INN); Yohimbine (DCF); Ziprasidone (INN); Zolpidem (INN); Zuclopenthixol acetate; Zuclopenthixol decanoate; Zuclopenthixol dihydrochloride; Promethazine hibenzate; Aclidinium bromide (JAN/USAN/INN); Adipiplon (USAN); Albiglutide (USAN); Amibegron (USAN/INN); Amibegron hydrochloride (USAN); Anamorelin hydrochloride (JAN/USAN); Arbaclofen placarbil (USAN/INN); Azilsartan (JAN/USAN/INN); Azilsartan kamedoxomil (USAN); Corifollitropin alfa (INN/USAN); Degarelix (INN/USAN); Eglumegad (INN); Fesoterodine fumarate (JAN/USAN); Ispronicline (INN/USAN); Labradimil (INN/USAN); Laropiprant (INN/USAN); Milveterol hydrochloride (USAN); Perampanel (JAN/USAN); Phenylephrine bitartrate (USP); Phenyltoloxamine citrate (USP); Pimavanserin tartrate (USAN); Retosiban (USAN); Rivanicline galactarate (USAN); Rolapitant hydrochloride (USAN); Rolofylline (USAN); Sonedenoson (USAN); Talaglumetad hydrochloride (USAN); Taranabant (USAN/INN); Tesamorelin acetate (USAN); Zonampanel (INN/USAN); Prucalopride (USAN/INN); Indacaterol (USAN/INN); Indacaterol maleate (JAN/USAN); Elagolix (USAN/INN); Elagolix sodium (USAN); Fasobegron (INN); Ibipinabant (USAN/INN); Naluzotan (USAN/INN); Naluzotan hydrochloride (USAN); Otenabant (USAN/INN); Otenabant hydrochloride (USAN); Pardoprunox hydrochloride (USAN); Pozanicline (USAN); Pozanicline tartrate (USAN); Serlopitant (USAN); Sobetirome (USAN); Sofinicline (USAN); Sofinicline benzenesulfonate (USAN); Tasimelteon (USAN/INN); Telcagepant (USAN); Telcagepant potassium (USAN); Pardoprunox (USAN/INN); Degarelix acetate (JAN); Darotropium bromide (USAN/INN); Mirabegron (JAN/USAN/INN); Bilastine (JAN/INN); Davalintide (USAN/INN); Davalintide acetate (USAN); Emicerfont (USAN/INN); Nelotanserin (USAN/INN); Orvepitant (USAN/INN); Orvepitant maleate (USAN); Tonapofylline (USAN/INN); Velusetrag (USAN/INN); Velusetrag hydrochloride (USAN); Verucerfont (USAN/INN); Vilanterol (USAN/INN); Vilanterol trifenatate (JAN/USAN); Vilazodone (USAN/INN); Vilazodone hydrochloride (USAN); Bepotastine (USAN/INN); Preladenant (USAN/INN); Taspoglutide (USAN/INN); Lixisenatide (JAN/USAN/INN); Ritobegron ethyl hydrochloride (JAN); Difeterol phosphate (JAN); Difeterol (JAN/INN); Carpronium chloride hydrate (JAN); Vorapaxar (USAN/INN); Vorapaxar sulfate (JAN/USAN); Imitrodast sodium (JAN); Garomefrine hydrochloride (JAN); Arbaclofen (USAN); Norepinephrine hydrochloride (JAN); Hydrocortisone caproate (JAN); Cargutocin (JAN/INN); Giractide acetate (JAN); Carbinoxamine diphenyldisulfonate (JAN); Chlorpromazine tannate (JAN); Vasopressin tannate (JAN); Domitroban calcium hydrate (JAN); Broizine (JAN); dl-Methylephedrine saccharinate (JAN); Montirelin hydrate (JAN); Atopaxar (USAN); Atopaxar hydrobromide (USAN); Cariprazine hydrochloride (JAN/USAN); Dulaglutide (USAN/INN); Latrepirdine (USAN/INN); Latrepirdine dihydrochloride (USAN); Mibampator (USAN/INN); Naronapride (USAN/INN); Naronapride dihydrochloride (USAN); Giractide (INN); Pomaglumetad methionil (USAN); Pridopidine (USAN/INN); Pridopidine hydrochloride (USAN); Almorexant (INN); Taprenepag (USAN/INN); Taprenepag isopropyl (USAN); Temanogrel (USAN/INN); Temanogrel hydrochloride (USAN); Ulimorelin (USAN/INN); Ulimorelin hydrochloride (USAN); Vapreotide acetate (USAN); Vidupiprant (USAN/INN); Vipadenant (USAN/INN); Selexipag (JAN/USAN/INN); Cariprazine (USAN/INN); Fingolimod (INN); Eplivanserin (USAN/INN); Olodaterol hydrochloride (JAN/USAN); Pexacerfont (USAN/INN); Semaglutide (USAN/INN); Suvorexant (JAN/USAN); Cerlapirdine (USAN); Cerlapirdine hydrochloride (USAN); Dasolampanel (USAN/INN); Dasolampanel etibutil (USAN); Dasolampanel etibutil tosylate (USAN); Dexmecamylamine (USAN); Dexmecamylamine hydrochloride (USAN); Epelsiban (USAN); Epelsiban besylate (USAN); Irdabisant (USAN); Macitentan (JAN/USAN); Mapracorat (USAN); Olodaterol (USAN/INN); Pasireotide (USAN); Prucalopride succinate (USAN); Samidorphan (USAN); Samidorphan l-malate (USAN); Tozadenant (USAN); Umeclidinium (USAN); Umeclidinium bromide (JAN/USAN); Vortioxetine (USAN); Vortioxetine hydrobromide (JAN/USAN); Naldemedine (USAN/INN); Remimazolam besylate (USAN); Tapentadol hydrochloride (JAN); Abediterol (USAN/INN); Abediterol napadisylate (USAN); Quifenadine (INN); Brexpiprazole (JAN/USAN/INN); Camicinal (USAN/INN); Lasmiditan (USAN/INN); Filorexant (USAN/INN); Aripiprazole cavoxil (USAN); Aripiprazole lauroxil (USAN); Naloxegol oxalate (USAN); Telmapitant (USAN/INN); Eluxadoline (USAN/INN); Lasmiditan succinate (JAN/USAN); Treprostinil diolamine (USAN); Vibegron (JAN/USAN/INN); Cebranopadol (USAN/INN); Latanoprostene bunod (USAN/INN); Strychnine nitrate; Naldemedine tosylate (JAN/USAN); Naloxegol (USAN/INN); Serelaxin (USAN/INN); Pasireotide diaspartate; Sequifenadine; Afamelanotide (USAN/INN); Aripiprazole hydrate (JAN); Batefenterol (USAN); Batefenterol succinate (USAN); Fimasartan (INN); Macimorelin acetate (USAN); Macimorelin (USAN); Pasireotide pamoate (JAN); Benzhydrocodone (USAN/INN); Bradanicline (USAN/INN); Dagrocorat (USAN/INN); Esketamine hydrochloride (JAN/USAN); Esuberaprost (USAN/INN); Fevipiprant (JAN/USAN/INN); Fosdagrocorat (USAN/INN); Relamorelin (USAN/INN); Rimegepant (USAN/INN); Rimegepant sulfate (USAN); Ubrogepant (USAN/INN); Benzhydrocodone hydrochloride (USAN); Bradanicline hydrochloride (USAN); Esuberaprost sodium (USAN); Ralinepag (USAN/INN); Toreforant (USAN/INN); Rolapitant (USAN/INN); Idalopirdine hydrochloride (JAN); Pitolisant (USAN/INN); Perampanel hydrate (JAN); Fentanyl hydrochloride (JAN); Nalmefene hydrochloride hydrate (JAN); Desfesoterodine (INN); Relugolix (JAN/USAN/INN); Difelikefalin acetate (JAN); Fosaprepitant (INN); Pomaglumetad methionil (INN); Amiselimod hydrochloride (USAN); Amiselimod (USAN/INN); Cannabidiol (JAN/USAN/INN); Erenumab (USAN/INN); Etrasimod (USAN); Etrasimod arginine (USAN); Glycopyrronium (USAN); Glycopyrronium tosylate (USAN); Omidenepag (USAN/INN); Omidenepag isopropyl (JAN); Ozanimod hydrochloride (JAN/USAN); Ozanimod (USAN/INN); Pegapamodutide (USAN/INN); Piclidenoson (USAN/INN); Revefenacin (USAN/INN); Sofpironium bromide (JAN/USAN/INN); Somatrogon (USAN/INN); Vamorolone (USAN/INN); Indacaterol acetate (JAN); Lemborexant (JAN/USAN/INN); Lutetium (177Lu) oxodotreotide (INN); Fremanezumab (USAN/INN); Mirtazapine hydrate (JAN); Fosnetupitant (USAN/INN); Siponimod fumarate (USAN); Avacopan (JAN/USAN/INN); Telenzepine hydrochloride hydrate (JAN); Difelikefalin (USAN/INN); Levothyroxine sodium (INN); Namodenoson (USAN/INN); Angiotensin II acetate (USAN); Brexanolone (USAN/INN); Cenobamate (JAN/USAN/INN); Atesidorsen (USAN/INN); Atesidorsen sodium (USAN); Lumateperone (USAN/INN); Lumateperone tosylate (USAN); Veldoreotide (USAN/INN); Somavaratan (USAN/INN); Somapacitan (USAN/INN); Octreotide hydrochloride (USAN); Oliceridine (USAN/INN); Ponesimod (USAN/INN); Relenopride (USAN/INN); Relenopride hydrochloride (USAN); Crotedumab (USAN/INN); Seltorexant (USAN/INN); Cenerimod (JAN/USAN/INN); Asalhydromorphone (USAN); Asalhydromorphone hydrochloride (USAN); Eptinezumab (USAN); Cotadutide (USAN/INN); Lenabasum (USAN/INN); Atogepant (USAN); Vatinoxan (USAN); Vatinoxan hydrochloride (USAN); Afamelanotide acetate (USAN); Relacorilant (USAN); Glepaglutide (USAN); Rislenemdaz (USAN); Gefapixant (USAN/INN); Opigolix (USAN/INN); Dasiglucagon (USAN); Tirzepatide (JAN/USAN); Fosnetupitant chloride hydrochloride (JAN/USAN); Blarcamesine (USAN/INN); Troriluzole (USAN); Troriluzole hydrochloride (USAN); Avexitide (USAN/INN); Avexitide acetate (USAN); Oxycodegol (USAN/INN); Oxycodegol phosphate (USAN); Olorinab (USAN/INN); Tavapadon (USAN/INN); Nimacimab (USAN); Aprocitentan (USAN/INN); Esuberaprost potassium (USAN); Siponimod (USAN/INN); Nomacopan (USAN/INN); Balovaptan (USAN/INN); Lonapegsomatropin (USAN/INN); Pitolisant hydrochloride (JAN/USAN); Ciforadenant (USAN); Blarcamesine hydrochloride (USAN); Lorcaserin hydrochloride hemihydrate; Beclomethasone dipropionate monohydrate; Difenoxin hydrochloride; Terazosin hydrochloride anhydrous; Resmetirom (USAN/INN); Efinopegdutide (USAN/INN); Linzagolix choline (JAN/USAN); Volagidemab (USAN/INN); Eletriptan hydrobromide monohydrate; Naloxone hydrochloride dihydrate; Bremelanotide acetate (USAN); Aminophylline dihydrate; Edotreotide gallium Ga-68; Tolvaptan sodium phosphate (JAN); Clazosentan (USAN/INN); Exicorilant (USAN/INN); Miricorilant (USAN/INN); Gefapixant citrate (JAN/USAN); Crovalimab (USAN/INN); Tradipitant (USAN/INN); Avacincaptad pegol sodium (JAN/USAN); Asenapine (INN); Sparsentan (JAN/USAN/INN); Remimazolam (USAN/INN); Zuranolone (JAN/USAN/INN); Adriforant (USAN/INN); Mevidalen hydroxybenzoate (USAN); Mevidalen (USAN); Ralmitaront (USAN/INN); Aticaprant (USAN/INN); Foslevodopa (JAN/USAN/INN); Tidutamab (USAN/INN); Copper Cu 64 dotatate; Daridorexant (USAN/INN); Daridorexant hydrochloride (JAN/USAN); Zavegepant (USAN); Zavegepant hydrochloride (USAN); Navafenterol (USAN); Navafenterol saccharinate (USAN); Danuglipron (USAN); Danuglipron tromethamine (USAN); Beinaglutide (INN); Setmelanotide (USAN/INN); Setmelanotide acetate; Setmelanotide hydrochloride (USAN); Velsecorat (USAN/INN); Efpeglenatide (USAN/INN); Sovatelitide (USAN); Centhaquine (USAN); Centhaquine citrate (USAN); Fezolinetant (JAN/USAN); Inupadenant (USAN); Inupadenant hydrochloride (USAN); Trazpiroben (USAN/INN); Treprostinil palmitil (USAN/INN); Elinzanetant (USAN/INN); Darigabat (USAN); Dersimelagon (USAN/INN); Dersimelagon phosphate (USAN); Plasminogen; Felcisetrag (USAN/INN); Esmethadone (USAN); Esmethadone hydrochloride (USAN); Mazdutide (USAN/INN); Pesampator (USAN); Valiloxybate (USAN); Onternabez (USAN); Dasiglucagon hydrochloride; Eliapixant (USAN/INN); Leuprolide mesylate (USAN); Sivopixant (JAN/INN); Zilucoplan sodium (JAN); Zilucoplan (USAN/INN); Etrumadenant (USAN/INN); Udifitimod (USAN); Udifitimod hydrochloride (USAN); Alogabat (USAN); Palopegteriparatide (JAN/USAN/INN); Landiolol (USAN/INN); Retatrutide (USAN); Lutetium Lu177 edotreotide (USAN); Cipepofol (USAN/INN); Vipalanebart (USAN); Emraclidine (USAN/INN); Ulotaront (USAN/INN); Ulotaront hydrochloride (JAN/USAN); Paltusotine (USAN/INN); Paltusotine hydrochloride (JAN/USAN); Vicasinabin (USAN/INN); Orforglipron calcium (JAN/USAN); Orforglipron (USAN); Vortioxetine hemihydrobromide (USAN); Fingolimod lauryl sulfate; Nevadistinel (USAN); Risevistinel (USAN); Lotiglipron (USAN); Regadenoson (INN); Bimatoprost grenod (USAN); Vornorexant hydrate (JAN); Sepetaprost (JAN/INN); Treprostinil phosphate (USAN); Dazucorilant (USAN/INN); Admilparant (USAN); Alphacetylmethadol (INN); Betacetylmethadol (INN); Allylprodine (INN); Alphameprodine (INN); Betameprodine (INN); Clonitazene (INN); Etonitazene (INN); Alphamethadol (INN); Betamethadol (INN); Isomethadone (INN); Alphaprodine (INN); Betaprodine (INN); Etoxeridine (INN); Hydroxypethidine (INN); Furethidine (INN); Piminodine (INN); Benzethidine (INN); Hydromorphinol (INN); Levophenacylmorphan (INN); Phenomorphan (INN); Methyldihydromorphine (INN); Metopon (BAN); Methyldesorphine (INN); Norlevorphanol (INN); Phenampromide (INN); Diampromide (INN); Levomethorphan (INN); Morpheridin (INN); Acetorphine (INN); Tenocyclidine (INN); Brolamfetamine (INN); Lotiglipron tromethamine (USAN); Tildacerfont (USAN/INN); Razpipadon (USAN/INN); Nisotirostide (USAN); Mocravimod (USAN/INN); Mocravimod hydrochloride (USAN); Volenrelaxin (USAN); Camlipixant (JAN/USAN/INN); Onfasprodil (USAN/INN); Dalzanemdor (USAN/INN); Eneboparatide (USAN/INN); Brilaroxazine (USAN/INN); Brilaroxazine hydrochloride (USAN); Motugivatrep (JAN/INN); Pemvidutide (USAN/INN); Navacaprant (USAN/INN); Navacaprant hydrochloride (USAN); Selonabant (USAN); Psilocybin (USAN); Eloralintide (USAN); Tamuzimod (USAN/INN); Survodutide (USAN/INN); Apraglutide (INN); Apraglutide sodium (JAN); Actinium Ac 225 dotatate (USAN); Dibutepinephrine (USAN/INN); Dibutepinephrine hydrochloride (USAN); Talfirastide (USAN/INN); Vorbipiprant (USAN/INN); Vorbipiprant sodium (USAN); Icalcaprant (USAN/INN); Properidine (INN); Atogepant hydrate (JAN); Bexicaserin (USAN/INN); Bexicaserin hydrochloride (USAN); Osavampator (USAN/INN); Zervimesine (USAN); Milsaperidone (USAN); Buloxibutid (USAN/INN); Buloxibutid sodium (USAN); Deupsilocin besylate (USAN); Deupsilocin (USAN/INN); Aceclidine hydrochloride; Vibozilimod (USAN/INN); Vibozilimod potassium (USAN); Resomelagon (USAN/INN); Resomelagon acetate (USAN); Naperiglipron (USAN); Naperiglipron erbumine (USAN); Brexpiprazole fumarate hydrate (JAN); Direclidine (USAN/INN); Direclidine citrate (USAN); Oveporexton (USAN/INN); Dimdazenil (INN)
